Prenalterol
KEGG compound C07533

[Properties]
- Formula: C12H19NO3
- Exact mass: 225.1365
- Mol weight: 225.28

[Classification]
- Anatomical Therapeutic Chemical (ATC) classification > C CARDIOVASCULAR SYSTEM > C01 CARDIAC THERAPY > C01C CARDIAC STIMULANTS EXCL. CARDIAC GLYCOSIDES > C01CA Adrenergic and dopaminergic agents > C01CA13 Prenalterol
- Drug groups > Cardiovascular agent > DG01703  Cardiotonic > DG01702  Phenethylamine cardiotonic > DG00221  Prenalterol

[Comment]
- ATC code: C01CA13
- Drug group: DG00221

[Cross-references]
- CAS: 57526-81-5
- PubChem: 9736
- NIKKAJI: J11.867B
